The Chemokine, CXCL16 (CXCL16) Family (TC 9.B.173)

Transporter Classification Database family. Class 9: Incompletely Characterized Transport Systems; subclass 9.B: Putative transport proteins. 5 transport systems.

9.B.173.1.1  Chemokine, CXCL16 (Barlic et al. 2009).
  Example: CXCL16 of Homo sapiens [Animals]
  Protein: CXCL16 (Q9H2A7) - C-X-C motif chemokine 16 - Homo sapiens (Human) - 2 TMS - Cell membrane / Single-pass type I membrane protein

9.B.173.1.2  Putative CXC motif chemokine 16-like protein.
  Example: Putative CXC motif chemokine 16-like protein of Desmodus rotundus [Animals]
  Protein: K9IWZ3 - Putative c-x-c motif chemokine 16-like protein - Desmodus rotundus (Vampire bat) - 2 TMS

9.B.173.1.3  C-X-C motif chemokine 16 of 273 aas and at least 2 TMSs, N- and C-terminal, but between these two TMSs are three moderately hydrophobic peaks that could be TMSs.
  Example: Chemokine 16 of Thamnophis sirtalis
  Protein: XP_013930699.1 - PREDICTED: C-X-C motif chemokine 16 - Thamnophis sirtalis - 1 TMS

9.B.173.1.4  C-X-C motif chemokine 16 of 308 aas and two TMSs, N- and C-terminal as well as one potential TMS of low hydrophobicity in between these two.
  Example: Chemokine 16 of Mauremys reevesii
  Protein: XP_039355645.1 - C-X-C motif chemokine 16 - Mauremys reevesii - 1 TMS

9.B.173.1.5  C-X-C motif chemokine 16 of 246 aas and 2 TMSs, N- and C-terminal.
  Example: Chemokine of Sarcophilus harrisii
  Protein: XP_031821250.1 - C-X-C motif chemokine 16 - Sarcophilus harrisii - 2 TMS